Organism: Homo sapiens
Source: miRTarBase
Content: experimentally tested microRNA to target interactions; genes are those of the organism named

Repressed targets with strong evidence (1):
- HIF1A (hypoxia inducible factor 1 subunit alpha): Luciferase reporter assay, Western blotting, Microarray, Immunohistochemistry (IHC), qRT-PCR; PMID 34238918

Weak evidence from HITS-CLIP, PMID 19536157 (11):
- ADCYAP1 (adenylate cyclase activating polypeptide 1)
- CMBL (carboxymethylenebutenolidase homolog)
- GLG1 (golgi glycoprotein 1)
- IL6R (interleukin 6 receptor)
- MAPK1 (mitogen-activated protein kinase 1)
- NUDT7 (nudix hydrolase 7)
- PYGO1 (pygopus family PHD finger 1)
- QRFPR (pyroglutamylated RFamide peptide receptor)
- SCN7A (sodium voltage-gated channel alpha subunit 7)
- SLC7A14 (solute carrier family 7 member 14)
- SOCS5 (suppressor of cytokine signaling 5)

Weak evidence from HITS-CLIP, PMID 23313552 (4):
- AKAP6 (A-kinase anchoring protein 6)
- FKBP14 (FKBP prolyl isomerase 14)
- CHD9 (chromodomain helicase DNA binding protein 9)
- GNE (glucosamine (UDP-N-acetyl)-2-epimerase/N-acetylmannosamine kinase)

Weak evidence from HITS-CLIP, PMID 23824327 (60):
YIPF5 NPTXR TSPAN14 TECPR1 SNTB2 GSTM3 KRABD2 SERF2 EXO5 GARIN1A DNAJC22 JPH2 DIP2A TGIF2 FSD2 HINFP KLB EIF4E FAM180B RTTN TRIM66 YIPF4 DGKE POC1A RNF115
ZNF799 MTMR10 RAB11FIP1 PPP5D1P ZNF677 SCO1 FLYWCH2 MTO1 SIX1 ZNF786 SIM2 HSPA4L UGGT1 MYOZ2 GNPNAT1 ZNF665 TSPAN6 CDKN3 TIMM29 UEVLD CDK4 GINM1 USP1 ZNF652 IGSF6
HIF1AN PWWP2A LRRC3C TRIM10 MYLK3 ALG14 HEYL USP14 RNF122 CIAO1

Weak evidence from HITS-CLIP, PMID 24906430 (4):
- SYAP1 (synapse associated protein 1)
- PHLDA3 (pleckstrin homology like domain family A member 3)
- ANG (angiogenin)
- BTN3A2 (butyrophilin subfamily 3 member A2)

Weak evidence from PAR-CLIP, PMID 20371350 (4):
CHSY1, GOLGA7B, PIM3, UFM1

Weak evidence from PAR-CLIP, PMID 21572407 (3):
ETNK1, SAR1A, WDR26

Weak evidence from PAR-CLIP, PMID 22012620 (4):
CEP170, CYTIP, STARD4, TLK2

Weak evidence from PAR-CLIP, PMID 22100165 (12):
MFSD8, TMEM215, ARL10, P2RY10, ZSCAN9, PLSCR1, LYSET, ZNF256, IGF1, CC2D1B, PPP1R15B, TFDP2

Weak evidence from PAR-CLIP, PMID 22291592 (6):
DRP2, EPGN, GOT1, GTF2H5, TMEFF2, XBP1P1

Weak evidence from PAR-CLIP, PMID 23446348 (4):
- COX20 (cytochrome c oxidase assembly factor COX20)
- PPWD1 (peptidylprolyl isomerase domain and WD repeat containing 1)
- SHISA9 (shisa family member 9)
- SLC30A4 (solute carrier family 30 member 4)

Weak evidence from PAR-CLIP, PMID 23592263 (12):
- ARID1A (AT-rich interaction domain 1A)
- ARL5C (ARF like GTPase 5C)
- BANK1 (B cell scaffold protein with ankyrin repeats 1)
- CABP4 (calcium binding protein 4)
- CDKL1 (cyclin dependent kinase like 1)
- PAQR5 (progestin and adipoQ receptor family member 5)
- REL (REL proto-oncogene, NF-kB subunit)
- TAOK1 (TAO kinase 1)
- TNFSF14 (TNF superfamily member 14)
- TRIP4 (thyroid hormone receptor interactor 4)
- ZNF451 (zinc finger protein 451)
- ZNF845 (zinc finger protein 845)

Weak evidence from PAR-CLIP, PMID 26701625 (1):
ZNF436

Weak evidence from PAR-CLIP, PMID 27292025 (12):
BRMS1L COQ7 DOCK11 MOGAT3 ORAI2 ORC1 POTEG POTEM PUS10 SACK1F SPIB ZNF320

microRNA: hsa-miR-7641
